Organism: Escherichia coli K-12 MG1655
Source: ECMDB

## Reactions of these enzymes among the pathway's metabolites
1. Oxoglutaric acid + NAD + Coenzyme A => NADH + Carbon dioxide + Succinyl-CoA; enzyme: 2-oxoglutarate dehydrogenase E1 component (sucA), Dihydrolipoyl dehydrogenase (lpdA), Dihydrolipoyllysine-residue succinyltransferase component of 2-oxoglutarate dehydrogenase complex (sucB)
2. Succinyl-CoA + Adenosine diphosphate + Phosphate + ADP => Adenosine triphosphate + Coenzyme A + Succinic acid; enzyme: Succinyl-CoA ligase [ADP-forming] subunit alpha (sucD), Succinyl-CoA ligase [ADP-forming] subunit beta (sucC)
3. Succinic acid + Ubiquinone-7 => Fumaric acid + Ubiquinol-7; enzyme: Succinate dehydrogenase cytochrome b556 subunit (sdhC), Succinate dehydrogenase flavoprotein subunit (sdhA), Succinate dehydrogenase hydrophobic membrane anchor subunit (sdhD), Succinate dehydrogenase iron-sulfur subunit (sdhB)
4. Fumaric acid + Water => L-Malic acid; enzyme: Fumarate hydratase class I, aerobic (fumA), Fumarate hydratase class I, anaerobic (fumB), Fumarate hydratase class II (fumC)
5. L-Malic acid => Fumaric acid + Water (PMID 22102590); enzyme: Fumarate hydratase class I, aerobic (fumA)
6. L-Malic acid + NAD => Oxalacetic acid + NADH (PMID 22102590); enzyme: Malate dehydrogenase (mdh)
7. Oxalacetic acid + Water + Acetyl-CoA => Citric acid + Coenzyme A + Hydrogen Ion; enzyme: Citrate synthase (gltA)
8. Citric acid <=> cis-Aconitic acid + Water (R01325; PMID 21988831); enzyme: Aconitate hydratase 1 (acnA), Aconitate hydratase 2 (acnB)
9. Water + cis-Aconitic acid <=> Citric acid; enzyme: Aconitate hydratase 1 (acnA), Aconitate hydratase 2 (acnB)
10. cis-Aconitic acid + Water => D-threo-Isocitric acid; enzyme: Aconitate hydratase 1 (acnA), Aconitate hydratase 2 (acnB)
11. D-threo-Isocitric acid + NADP => Carbon dioxide + NADPH + Oxoglutaric acid; enzyme: Isocitrate dehydrogenase [NADP] (icd)
12. L-Malic acid + Quinone => Oxalacetic acid + Hydroquinone; enzyme: Malate:quinone oxidoreductase (mqo)
13. Succinyl-CoA + Adenosine diphosphate + Phosphate => Adenosine triphosphate + Coenzyme A + Succinic acid; enzyme: Succinyl-CoA ligase [ADP-forming] subunit alpha (sucD), Succinyl-CoA ligase [ADP-forming] subunit beta (sucC)

## Proteins
2-oxoglutarate dehydrogenase E1 component (sucA, b0726, P0AFG3); Aconitate hydratase 1 (acnA, b1276, P25516); Aconitate hydratase 2 (acnB, b0118, P36683); Citrate synthase (gltA, b0720, P0ABH7); Dihydrolipoyl dehydrogenase (lpdA, b0116, P0A9P0); Dihydrolipoyllysine-residue succinyltransferase component of 2-oxoglutarate dehydrogenase complex (sucB, b0727, P0AFG6); Fumarate hydratase class I, aerobic (fumA, b1612, P0AC33); Fumarate hydratase class I, anaerobic (fumB, b4122, P14407); Fumarate hydratase class II (fumC, b1611, P05042); Isocitrate dehydrogenase [NADP] (icd, b1136, P08200); Malate dehydrogenase (mdh, b3236, P61889); Malate:quinone oxidoreductase (mqo, b2210, P33940); Succinate dehydrogenase cytochrome b556 subunit (sdhC, b0721, P69054); Succinate dehydrogenase flavoprotein subunit (sdhA, b0723, P0AC41); Succinate dehydrogenase hydrophobic membrane anchor subunit (sdhD, b0722, P0AC44); Succinate dehydrogenase iron-sulfur subunit (sdhB, b0724, P07014); Succinyl-CoA ligase [ADP-forming] subunit alpha (sucD, b0729, P0AGE9); Succinyl-CoA ligase [ADP-forming] subunit beta (sucC, b0728, P0A836)

## Metabolites
ADP; Acetyl-CoA; Adenosine triphosphate; Carbon dioxide; Citric acid; Coenzyme A; D-threo-Isocitric acid; FAD; Fumaric acid; Hydrogen ion; Hydroquinone; L-Malic acid; NAD; NADH; NADP; NADPH; Oxalacetic acid; Oxoglutaric acid; Phosphate; Quinone; Succinic acid; Succinyl-CoA; Ubiquinol-7; Ubiquinone-7; Water; cis-Aconitic acid; ferroheme b

Pathway: TCA cycle (ubiquinol-7) (PW001007)